Ethanolamine degradation in Xanthomonas campestris pv. campestris (strain B100)

Class: Amine and polyamine degradation

Member: Ethanolamine ammonia-lyase small subunit, gene eutC (xcc-b100_1917), UniProt B0RS35, EC 4.3.1.7
  ethanolamine = acetaldehyde + NH4(+) [RHEA:15313]
  Cofactors: adenosylcob(III)alamin
  Location: Bacterial microcompartment
  Evidence for the pathway: by sequence model
